Automatic matches of the figure's words to Homo sapiens gene names (unchecked): POLE, PPIE, RPE, APC, ME2, CS, CIT, PEPE, PEPC, ACE

Caption: Comparison of the phosphoketolase engineered pathway with oxidative pentose phosphate pathway. (A) Engineered pathway as described in [] that routes extracellular glucose through the oxidative pentose phosphate toward 2,3-butanediol production. (B) Engineered pathway as described in this study that routes includes a phosphoketolase bypass toward 2,3-butanediol production. Metabolic reactions and metabolites are indicated by their BiGG identifier (bigg.ucsd.edu). Flux values are in units mmol gram−1 glucose uptake.
Paper: Predicting the metabolic capabilities of Synechococcus elongatus PCC 7942 adapted to different light regimes. Jared T. Broddrick, et al. Metab Eng. ;52:42-56. PMC6407710, Figure 7
Pathway figure: Comparison of the phosphoketolase engineered pathway with oxidative pentose phosphate pathway
